hspg2 (ZFIN:ZDB-GENE-080807-4)
GO-CAM causal activity model. Organism: Danio rerio.

Annotated activities:
- hspg2 acts causally upstream of or within angiogenesis [mutant phenotype: PMID 19422911]
- hspg2 acts causally upstream of or within blood vessel endothelial cell migration [mutant phenotype: PMID 19422911]
- hspg2 acts causally upstream of or within endothelial cell proliferation [mutant phenotype: PMID 19422911]
- hspg2 acts causally upstream of or within skeletal muscle tissue development [mutant phenotype: PMID 18426981]